Tn antigen (cpd21520) in ModelSEED biochemistry

Synonyms: -[GalNAc(alpha1->O)]Ser-; -[GalNAc(alpha1->O)]Thr-; GalNAc alpha 1-O-Ser; GalNAc alpha 1-O-Thr; N-acetyl-alpha-D-galactosaminyl-L-serine residue; N-acetyl-alpha-D-galactosaminyl-L-threonine residue; O-(2-acetamido-2-deoxy-alpha-D-galactopyranosyl)-L-serine residue; O-(2-acetamido-2-deoxy-alpha-D-galactopyranosyl)-L-threonine residue

KEGG G00023; ChEBI 53604, 87075

Formed in:
- UDP-N-acetyl-D-galactosamine + Protein serine <=> UDP + Tn antigen (rxn39520)
Consumed in:
- UDP-galactose + Tn antigen <=> UDP + D-Galactosyl-3-(N-acetyl-beta-D-galactosaminyl)-L-serine (rxn39521)
- UDP-N-acetylglucosamine + Tn antigen <=> UDP + (GalNAc)1(GlcNAc)1(Ser/Thr)1 (rxn39522)
- UDP-N-acetylglucosamine + Tn antigen <=> UDP + (GalNAc)1(GlcNAc)1(Ser/Thr)1 (rxn39523)
- CMP-N-acetylneuraminate + Tn antigen <=> CMP + Sialyl-Tn antigen (rxn39524)